ATP synthase subunit gamma, mitochondrial (ATP5C1, UniProt P36542)

Organism: Homo sapiens

Transport:
Adenosine diphosphate [Mitochondrial Matrix] + Hydrogen Ion [Mitochondrial Outer Membrane] => Adenosine triphosphate [Mitochondrial Matrix] + Hydrogen Ion [Mitochondrial Matrix]
Adenosine diphosphate [Mitochondrion] + Hydrogen Ion [Mitochondrion] => Adenosine triphosphate [Mitochondrion] + Hydrogen Ion [Cytosol]; enzyme in Mitochondrion

Function:
Mitochondrial membrane ATP synthase (F(1)F(0) ATP synthase or Complex V) produces ATP from ADP in the presence of a proton gradient across the membrane which is generated by electron transport complexes of the respiratory chain. F-type ATPases consist of two structural domains, F(1) - containing the extramembraneous catalytic core, and F(0) - containing the membrane proton channel, linked together by a central stalk and a peripheral stalk. During catalysis, ATP synthesis in the catalytic domain of F(1) is coupled via a rotary mechanism of the central stalk subunits to proton translocation. Part of the complex F(1) domain and the central stalk which is part of the complex rotary element. The gamma subunit protrudes into the catalytic domain formed of alpha(3)beta(3). Rotation of the central stalk against the surrounding alpha(3)beta(3) subunits leads to hydrolysis of ATP in three separate catalytic sites on the beta subunits